Drug group: Immune checkpoint inhibitor
KEGG drug group DG02938

[Class]
- Antineoplastic

[Members]
- D10316  Nivolumab (USAN/INN); Nivolumab (genetical recombination) (JAN)  <JP/US>
- D10574  Pembrolizumab (USAN); Pembrolizumab (genetical recombination) (JAN)  <JP/US>
- D10808  Durvalumab (USAN/INN); Durvalumab (genetical recombination) (JAN)  <JP/US>
- D10817  Avelumab (USAN/INN); Avelumab (genetical recombination) (JAN)  <JP/US>
- D10773  Atezolizumab (USAN/INN); Atezolizumab (genetical recombination) (JAN)  <JP/US>
- D11108  Cemiplimab (USAN); Cemiplimab (genetical recombination) (JAN)  <JP/US>
- D11366  Dostarlimab (USAN); Dostarlimab (genetical recombination) (JAN)  <US>
- D11487  Tislelizumab (USAN/INN); Tislelizumab (genetical recombination) (JAN)  <JP/US>
- D11827  Retifanlimab (USAN); Retifanlimab (genetical recombination) (JAN)  <JP/US>
- D12750  Sugemalimab (INN)
- D12751  Serplulimab (USAN/INN)
- D12202  Toripalimab (USAN/INN)  <US>
- D13234  Camrelizumab (INN)
- D13233  Envafolimab (INN)
- D12839  Sasanlimab (USAN/INN); Sasanlimab (genetical recombination) (JAN)
- D04603  Ipilimumab (USAN/INN); Ipilimumab (genetical recombination) (JAN)  <JP/US>
- D06657  Tremelimumab (USAN/INN); Tremelimumab (genetical recombination) (JAN)  <JP/US>
- D12334  Nivolumab and relatlimab  <US>
- D10390  Pidilizumab (USAN/INN)
- D11350  Relatlimab (USAN)
- D11482  Tiragolumab (USAN/INN); Tiragolumab (genetical recombination) (JAN)
- D11488  Cetrelimab (USAN/INN); Cetrelimab (genetical recombination) (JAN)
- D11532  Lodapolimab (USAN)
- D11593  Etigilimab (USAN/INN)
- D11605  Spartalizumab (USAN/INN); Spartalizumab (genetical recombination) (JAN)
- D11643  Budigalimab (USAN/INN)
- D11747  Inbakicept (USAN/INN)
- D11795  Vibostolimab (USAN/INN); Vibostolimab (genetical recombination) (JAN)
- D11820  Balstilimab (USAN/INN)
- D11823  Zalifrelimab (USAN/INN)
- D11893  Bintrafusp alfa (USAN/INN); Bintrafusp alfa (genetical recombination) (JAN)
- D11946  Cosibelimab (USAN/INN)  <US>
- D11948  Pacmilimab (USAN/INN)
- D12063  Zimberelimab (USAN)
- D12119  Sintilimab (USAN/INN)
- D12143  Pimivalimab (USAN)
- D12156  Ieramilimab (USAN/INN)
- D12186  Vudalimab (USAN)
- D12190  Cadonilimab (USAN/INN)
- D12195  Izuralimab (USAN)
- D12198  Penpulimab (USAN)  <US>
- D12233  Quavonlimab (USAN/INN)
- D12283  Ociperlimab (USAN/INN)
- D12317  Bavunalimab (USAN/INN)
- D12332  Zeluvalimab (USAN/INN)
- D12347  Volrustomig (USAN)
- D12348  Belrestotug (USAN)
- D12349  Danburstotug (USAN)
- D12367  Domvanalimab (USAN/INN)
- D12448  Botensilimab (USAN/INN)
- D12469  Favezelimab (USAN/INN); Favezelimab (genetical recombination) (JAN)
- D12480  Tuparstobart (USAN/INN)
- D12561  Enristomig (USAN)
- D12764  Rilvegostomig (USAN/INN)
- D12893  Zimistobart
- D12961  Tobemstomig (USAN/INN)
- D13000  Dargistotug (USAN/INN)
- D13005  Vilastobart (USAN/INN)
- D13064  Gotistobart (USAN/INN)
- D13247  Abazistobart (USAN/INN)
- D13270  Futermestotug (USAN/INN)
